MNXR169107: reaction in the MetaNetX namespace

Reaction: N-acetylneuraminate (MNXM1106046) + a neolactoside nLc4Cer(d18:1(4E)) (MNXM729627) = a neolactoside IV(3)-alpha-NeuAc-nLc4Cer(d18:1(4E)) (MNXM734667) + H2O (WATER)
Not balanced or not checked.
Compounds:
- N-acetylneuraminate (MNXM1106046; chebi:35418), C11H18NO9, charge -1, SMILES CC(=O)N[C@H]1[C@H]([C@H](O)[C@H](O)CO)OC(O)(C(=O)[O-])C[C@@H]1O
- a neolactoside nLc4Cer(d18:1(4E)) (MNXM729627; chebi:17006), C45H79N2O23*, charge 0, SMILES [*]C(=O)N[C@@H](CO[C@@H]1O[C@H](CO)[C@@H](O[C@@H]2O[C@H](CO)[C@H](O)[C@H](O[C@@H]3O[C@H](CO)[C@@H](O[C@@H]4O[C@H](CO)[C@H](O)[C@H](O)[C@H]4O)[C@H](O)[C@H]3NC(C)=O)[C@H]2O)[C@H](O)[C@H]1O)[C@H](O)/C=C/CCCCCCCCCCCCC
- a neolactoside IV(3)-alpha-NeuAc-nLc4Cer(d18:1(4E)) (MNXM734667; chebi:58665), C56H95N3O31*, charge -1, SMILES [*]C(=O)N[C@@H](CO[C@@H]1O[C@H](CO)[C@@H](O[C@@H]2O[C@H](CO)[C@H](O)[C@H](O[C@@H]3O[C@H](CO)[C@@H](O[C@@H]4O[C@H](CO)[C@H](O)[C@H](O[C@]5(C(=O)[O-])C[C@H](O)[C@@H](NC(C)=O)[C@H]([C@H](O)[C@H](O)CO)O5)[C@H]4O)[C@H](O)[C@H]3NC(C)=O)[C@H]2O)[C@H](O)[C@H]1O)[C@H](O)/C=C/CCCCCCCCCCCCC
- H2O (WATER; mnx:WATER), H2O, charge 0, SMILES [H]O[H]

The same reaction in each source database:
- Rhea 47852: a neolactoside IV(3)-alpha-NeuAc-nLc4Cer(d18:1(4E)) + H2O = a neolactoside nLc4Cer(d18:1(4E)) + N-acetylneuraminate
